MNXR191238: epoxide hydrolase

Reaction: ethylene glycol = an epoxide + H2O
Not balanced or not checked.
EC numbers: 3.3.2.10 (soluble epoxide hydrolase)

The same reaction in each source database:
- KEGG R02822 (epoxide hydrolase): Epoxide + H2O <=> Glycol
- ModelSEED rxn39367 (epoxide hydrolase): H2O + Epoxide = 1,2-Ethanediol
